Aspartate metabolism in Acetobacter tropicalis
Subsystem of Ankrah2021 - Genome scale metabolic model of Drosophila gut microbe Acetobacter tropicalis (BioModels MODEL2002040004), a genome-scale metabolic model of Acetobacter tropicalis. It holds 1 reaction and 1 gene.

1. Aspartate 4-decarboxylase, EC 4.1.1.12
   L-Aspartate + H+ -> L-Alanine + CO2  (cytoplasm)
   Genes: AtDm6_1702